MNXR101099: Laminoribiose transport via ABC-transporter

Reaction: H(+) [side 1] + ADP [side 1] + Laminaribiose [side 1] + phosphate [side 1] = ATP [side 1] + Laminaribiose [side 2] + H2O [side 1]
Mass and charge balanced. Transport between compartments.
Compounds:
- H(+) (MNXM1; mnx:PROTON), H, charge 1, SMILES [H+]
- ADP (MNXM40333; chebi:456216), C10H12N5O10P2, charge -3, SMILES NC1=NC=NC2=C1N=CN2[C@@H]1O[C@H](COP(=O)([O-])OP(=O)([O-])[O-])[C@@H](O)[C@H]1O
- Laminaribiose (MNXM732732; biggM:lmn2)
- phosphate (MNXM9; chebi:43474), HO4P, charge -2, SMILES [H]OP(=O)([O-])[O-]
- ATP (MNXM3; chebi:30616), C10H12N5O13P3, charge -4, SMILES NC1=NC=NC2=C1N=CN2[C@@H]1O[C@H](COP(=O)([O-])OP(=O)([O-])OP(=O)([O-])[O-])[C@@H](O)[C@H]1O
- H2O (WATER; mnx:WATER), H2O, charge 0, SMILES [H]O[H]

The same reaction in each source database:
- BiGG LMN2abc (Laminoribiose transport via ABC-transporter): ADP C10H12N5O10P2 [cytosol] + H+ [cytosol] + Phosphate [cytosol] + Laminaribiose [cytosol] = ATP C10H12N5O13P3 [cytosol] + H2O H2O [cytosol] + Laminaribiose [extracellular]
